papla-GEM: Transport, extracellular
Organism: Papiliotrema laurentii
3 reactions and 4 genes.

1. decane transport e--c (y300001)
   decane [extracellular] ⇌ decane [cytoplasm]
   Genes: PAPLA_02604 or PAPLA_03544 or PAPLA_05298 or PAPLA_06204

2. hexadecane transport e--c (y300002)
   hexadecane [extracellular] ⇌ hexadecane [cytoplasm]
   Genes: PAPLA_02604 or PAPLA_03544 or PAPLA_05298 or PAPLA_06204

3. dodecane transport e--c (y300021)
   dodecane [extracellular] ⇌ dodecane [cytoplasm]
   Genes: PAPLA_02604 or PAPLA_03544 or PAPLA_05298 or PAPLA_06204

Genes: PAPLA_02604, PAPLA_03544, PAPLA_05298, PAPLA_06204